MetR regulon
Comamonas testosteroni KF-1, RegPrecise 3

Biological process: Methionine biosynthesis
Effector: Homocysteine
Regulator family: LysR
Regulator locus tag: CtesDRAFT_5279
Regulog: MetR - Comamonadaceae
Regulator type: Transcription factor
Size: 2 genes in 2 operons
Method: comparative genomics reconstruction; positions are relative to the first gene's start codon

Regulated operons:
- metE. Site: GTGAACACAATTCAT at -21 (score 4.6). Genes: metE (CtesDRAFT_5278): 5-methyltetrahydropteroyltriglutamate--homocysteine methyltransferase (EC 2.1.1.14).
- metR. Site: ATGAATTGTGTTCAC at -17 (score 4.6). Genes: metR (CtesDRAFT_5279): Homocysteine-responsive transcriptional regulator of methionine metabolism, LysR family.
